Panobinostat (part 8 of 11)
Homo sapiens, Comparative Toxicogenomics Database, MeSH D000077767

- [NOG protein co-treated with Panobinostat co-treated with dorsomorphin co-treated with 4-(5-benzo(1,3)dioxol-5-yl-4-pyridin-2-yl-1H-imidazol-2-yl)benzamide] results in increased expression of PCK1 mRNA (PMID 27188386)
- [NOG protein co-treated with Panobinostat co-treated with dorsomorphin co-treated with 4-(5-benzo(1,3)dioxol-5-yl-4-pyridin-2-yl-1H-imidazol-2-yl)benzamide] results in increased expression of PCOLCE2 mRNA (PMID 27188386)
- [NOG protein co-treated with Panobinostat co-treated with dorsomorphin co-treated with 4-(5-benzo(1,3)dioxol-5-yl-4-pyridin-2-yl-1H-imidazol-2-yl)benzamide] results in increased expression of PCOLCE mRNA (PMID 27188386)
- [NOG protein co-treated with Panobinostat co-treated with dorsomorphin co-treated with 4-(5-benzo(1,3)dioxol-5-yl-4-pyridin-2-yl-1H-imidazol-2-yl)benzamide] results in increased expression of PCP4L1 mRNA (PMID 27188386)
- [NOG protein co-treated with Panobinostat co-treated with dorsomorphin co-treated with 4-(5-benzo(1,3)dioxol-5-yl-4-pyridin-2-yl-1H-imidazol-2-yl)benzamide] results in increased expression of PDE11A mRNA (PMID 27188386)
- [NOG protein co-treated with Panobinostat co-treated with dorsomorphin co-treated with 4-(5-benzo(1,3)dioxol-5-yl-4-pyridin-2-yl-1H-imidazol-2-yl)benzamide] results in increased expression of PDE3A mRNA (PMID 27188386)
- [NOG protein co-treated with Panobinostat co-treated with dorsomorphin co-treated with 4-(5-benzo(1,3)dioxol-5-yl-4-pyridin-2-yl-1H-imidazol-2-yl)benzamide] results in increased expression of PDE4DIP mRNA (PMID 27188386)
- [NOG protein co-treated with Panobinostat co-treated with dorsomorphin co-treated with 4-(5-benzo(1,3)dioxol-5-yl-4-pyridin-2-yl-1H-imidazol-2-yl)benzamide] results in increased expression of PDE4D mRNA (PMID 27188386)
- [NOG protein co-treated with Panobinostat co-treated with dorsomorphin co-treated with 4-(5-benzo(1,3)dioxol-5-yl-4-pyridin-2-yl-1H-imidazol-2-yl)benzamide] results in increased expression of PDGFA mRNA (PMID 27188386)
- [NOG protein co-treated with Panobinostat co-treated with dorsomorphin co-treated with 4-(5-benzo(1,3)dioxol-5-yl-4-pyridin-2-yl-1H-imidazol-2-yl)benzamide] results in increased expression of PDGFC mRNA (PMID 27188386)
- [NOG protein co-treated with Panobinostat co-treated with dorsomorphin co-treated with 4-(5-benzo(1,3)dioxol-5-yl-4-pyridin-2-yl-1H-imidazol-2-yl)benzamide] results in increased expression of PDGFRA mRNA (PMID 27188386)
- [NOG protein co-treated with Panobinostat co-treated with dorsomorphin co-treated with 4-(5-benzo(1,3)dioxol-5-yl-4-pyridin-2-yl-1H-imidazol-2-yl)benzamide] results in increased expression of PDIA5 mRNA (PMID 27188386)
- [NOG protein co-treated with Panobinostat co-treated with dorsomorphin co-treated with 4-(5-benzo(1,3)dioxol-5-yl-4-pyridin-2-yl-1H-imidazol-2-yl)benzamide] results in increased expression of PDLIM1 mRNA (PMID 27188386)
- [NOG protein co-treated with Panobinostat co-treated with dorsomorphin co-treated with 4-(5-benzo(1,3)dioxol-5-yl-4-pyridin-2-yl-1H-imidazol-2-yl)benzamide] results in increased expression of PDPN mRNA (PMID 27188386)
- [NOG protein co-treated with Panobinostat co-treated with dorsomorphin co-treated with 4-(5-benzo(1,3)dioxol-5-yl-4-pyridin-2-yl-1H-imidazol-2-yl)benzamide] results in increased expression of PDYN mRNA (PMID 27188386)
- [NOG protein co-treated with Panobinostat co-treated with dorsomorphin co-treated with 4-(5-benzo(1,3)dioxol-5-yl-4-pyridin-2-yl-1H-imidazol-2-yl)benzamide] results in increased expression of PFKP mRNA (PMID 27188386)
- [NOG protein co-treated with Panobinostat co-treated with dorsomorphin co-treated with 4-(5-benzo(1,3)dioxol-5-yl-4-pyridin-2-yl-1H-imidazol-2-yl)benzamide] results in increased expression of PGCKA1 mRNA (PMID 27188386)
- [NOG protein co-treated with Panobinostat co-treated with dorsomorphin co-treated with 4-(5-benzo(1,3)dioxol-5-yl-4-pyridin-2-yl-1H-imidazol-2-yl)benzamide] results in increased expression of PGM1 mRNA (PMID 27188386)
- [NOG protein co-treated with Panobinostat co-treated with dorsomorphin co-treated with 4-(5-benzo(1,3)dioxol-5-yl-4-pyridin-2-yl-1H-imidazol-2-yl)benzamide] results in increased expression of PHLDA1 mRNA (PMID 27188386)
- [NOG protein co-treated with Panobinostat co-treated with dorsomorphin co-treated with 4-(5-benzo(1,3)dioxol-5-yl-4-pyridin-2-yl-1H-imidazol-2-yl)benzamide] results in increased expression of PHLDA2 mRNA (PMID 27188386)
- [NOG protein co-treated with Panobinostat co-treated with dorsomorphin co-treated with 4-(5-benzo(1,3)dioxol-5-yl-4-pyridin-2-yl-1H-imidazol-2-yl)benzamide] results in increased expression of PID1 mRNA (PMID 27188386)
- [NOG protein co-treated with Panobinostat co-treated with dorsomorphin co-treated with 4-(5-benzo(1,3)dioxol-5-yl-4-pyridin-2-yl-1H-imidazol-2-yl)benzamide] results in increased expression of PIEZO2 mRNA (PMID 27188386)
- [NOG protein co-treated with Panobinostat co-treated with dorsomorphin co-treated with 4-(5-benzo(1,3)dioxol-5-yl-4-pyridin-2-yl-1H-imidazol-2-yl)benzamide] results in increased expression of PIM1 mRNA (PMID 27188386)
- [NOG protein co-treated with Panobinostat co-treated with dorsomorphin co-treated with 4-(5-benzo(1,3)dioxol-5-yl-4-pyridin-2-yl-1H-imidazol-2-yl)benzamide] results in increased expression of PIPOX mRNA (PMID 27188386)
- [NOG protein co-treated with Panobinostat co-treated with dorsomorphin co-treated with 4-(5-benzo(1,3)dioxol-5-yl-4-pyridin-2-yl-1H-imidazol-2-yl)benzamide] results in increased expression of PITX2 mRNA (PMID 27188386)
- [NOG protein co-treated with Panobinostat co-treated with dorsomorphin co-treated with 4-(5-benzo(1,3)dioxol-5-yl-4-pyridin-2-yl-1H-imidazol-2-yl)benzamide] results in increased expression of PKDCC mRNA (PMID 27188386)
- [NOG protein co-treated with Panobinostat co-treated with dorsomorphin co-treated with 4-(5-benzo(1,3)dioxol-5-yl-4-pyridin-2-yl-1H-imidazol-2-yl)benzamide] results in increased expression of PKM mRNA (PMID 27188386)
- [NOG protein co-treated with Panobinostat co-treated with dorsomorphin co-treated with 4-(5-benzo(1,3)dioxol-5-yl-4-pyridin-2-yl-1H-imidazol-2-yl)benzamide] results in increased expression of PKNOX2 mRNA (PMID 27188386)
- [NOG protein co-treated with Panobinostat co-treated with dorsomorphin co-treated with 4-(5-benzo(1,3)dioxol-5-yl-4-pyridin-2-yl-1H-imidazol-2-yl)benzamide] results in increased expression of PLA2G2A mRNA (PMID 27188386)
- [NOG protein co-treated with Panobinostat co-treated with dorsomorphin co-treated with 4-(5-benzo(1,3)dioxol-5-yl-4-pyridin-2-yl-1H-imidazol-2-yl)benzamide] results in increased expression of PLA2G4A mRNA (PMID 27188386)
- [NOG protein co-treated with Panobinostat co-treated with dorsomorphin co-treated with 4-(5-benzo(1,3)dioxol-5-yl-4-pyridin-2-yl-1H-imidazol-2-yl)benzamide] results in increased expression of PLA2G7 mRNA (PMID 27188386)
- [NOG protein co-treated with Panobinostat co-treated with dorsomorphin co-treated with 4-(5-benzo(1,3)dioxol-5-yl-4-pyridin-2-yl-1H-imidazol-2-yl)benzamide] results in increased expression of PLAAT5 mRNA (PMID 27188386)
- [NOG protein co-treated with Panobinostat co-treated with dorsomorphin co-treated with 4-(5-benzo(1,3)dioxol-5-yl-4-pyridin-2-yl-1H-imidazol-2-yl)benzamide] results in increased expression of PLAT mRNA (PMID 27188386)
- [NOG protein co-treated with Panobinostat co-treated with dorsomorphin co-treated with 4-(5-benzo(1,3)dioxol-5-yl-4-pyridin-2-yl-1H-imidazol-2-yl)benzamide] results in increased expression of PLAU mRNA (PMID 27188386)
- [NOG protein co-treated with Panobinostat co-treated with dorsomorphin co-treated with 4-(5-benzo(1,3)dioxol-5-yl-4-pyridin-2-yl-1H-imidazol-2-yl)benzamide] results in increased expression of PLBD1 mRNA (PMID 27188386)
- [NOG protein co-treated with Panobinostat co-treated with dorsomorphin co-treated with 4-(5-benzo(1,3)dioxol-5-yl-4-pyridin-2-yl-1H-imidazol-2-yl)benzamide] results in increased expression of PLCE1 mRNA (PMID 27188386)
- [NOG protein co-treated with Panobinostat co-treated with dorsomorphin co-treated with 4-(5-benzo(1,3)dioxol-5-yl-4-pyridin-2-yl-1H-imidazol-2-yl)benzamide] results in increased expression of PLEKHA2 mRNA (PMID 27188386)
- [NOG protein co-treated with Panobinostat co-treated with dorsomorphin co-treated with 4-(5-benzo(1,3)dioxol-5-yl-4-pyridin-2-yl-1H-imidazol-2-yl)benzamide] results in increased expression of PLOD2 mRNA (PMID 27188386)
- [NOG protein co-treated with Panobinostat co-treated with dorsomorphin co-treated with 4-(5-benzo(1,3)dioxol-5-yl-4-pyridin-2-yl-1H-imidazol-2-yl)benzamide] results in increased expression of PLP1 mRNA (PMID 27188386)
- [NOG protein co-treated with Panobinostat co-treated with dorsomorphin co-treated with 4-(5-benzo(1,3)dioxol-5-yl-4-pyridin-2-yl-1H-imidazol-2-yl)benzamide] results in increased expression of PLSCR1 mRNA (PMID 27188386)
- [NOG protein co-treated with Panobinostat co-treated with dorsomorphin co-treated with 4-(5-benzo(1,3)dioxol-5-yl-4-pyridin-2-yl-1H-imidazol-2-yl)benzamide] results in increased expression of PLXNA2 mRNA (PMID 27188386)
- [NOG protein co-treated with Panobinostat co-treated with dorsomorphin co-treated with 4-(5-benzo(1,3)dioxol-5-yl-4-pyridin-2-yl-1H-imidazol-2-yl)benzamide] results in increased expression of PMEPA1 mRNA (PMID 27188386)
- [NOG protein co-treated with Panobinostat co-treated with dorsomorphin co-treated with 4-(5-benzo(1,3)dioxol-5-yl-4-pyridin-2-yl-1H-imidazol-2-yl)benzamide] results in increased expression of PNP mRNA (PMID 27188386)
- [NOG protein co-treated with Panobinostat co-treated with dorsomorphin co-treated with 4-(5-benzo(1,3)dioxol-5-yl-4-pyridin-2-yl-1H-imidazol-2-yl)benzamide] results in increased expression of PODXL mRNA (PMID 27188386)
- [NOG protein co-treated with Panobinostat co-treated with dorsomorphin co-treated with 4-(5-benzo(1,3)dioxol-5-yl-4-pyridin-2-yl-1H-imidazol-2-yl)benzamide] results in increased expression of POLR3G mRNA (PMID 27188386)
- [NOG protein co-treated with Panobinostat co-treated with dorsomorphin co-treated with 4-(5-benzo(1,3)dioxol-5-yl-4-pyridin-2-yl-1H-imidazol-2-yl)benzamide] results in increased expression of POU5F1B mRNA (PMID 27188386)
- [NOG protein co-treated with Panobinostat co-treated with dorsomorphin co-treated with 4-(5-benzo(1,3)dioxol-5-yl-4-pyridin-2-yl-1H-imidazol-2-yl)benzamide] results in increased expression of POU5F1P3 mRNA (PMID 27188386)
- [NOG protein co-treated with Panobinostat co-treated with dorsomorphin co-treated with 4-(5-benzo(1,3)dioxol-5-yl-4-pyridin-2-yl-1H-imidazol-2-yl)benzamide] results in increased expression of POU5F1P4 mRNA (PMID 27188386)
- [NOG protein co-treated with Panobinostat co-treated with dorsomorphin co-treated with 4-(5-benzo(1,3)dioxol-5-yl-4-pyridin-2-yl-1H-imidazol-2-yl)benzamide] results in increased expression of PPARGC1B mRNA (PMID 27188386)
- [NOG protein co-treated with Panobinostat co-treated with dorsomorphin co-treated with 4-(5-benzo(1,3)dioxol-5-yl-4-pyridin-2-yl-1H-imidazol-2-yl)benzamide] results in increased expression of PPIB mRNA (PMID 27188386)
- [NOG protein co-treated with Panobinostat co-treated with dorsomorphin co-treated with 4-(5-benzo(1,3)dioxol-5-yl-4-pyridin-2-yl-1H-imidazol-2-yl)benzamide] results in increased expression of PPIC mRNA (PMID 27188386)
- [NOG protein co-treated with Panobinostat co-treated with dorsomorphin co-treated with 4-(5-benzo(1,3)dioxol-5-yl-4-pyridin-2-yl-1H-imidazol-2-yl)benzamide] results in increased expression of PPL mRNA (PMID 27188386)
- [NOG protein co-treated with Panobinostat co-treated with dorsomorphin co-treated with 4-(5-benzo(1,3)dioxol-5-yl-4-pyridin-2-yl-1H-imidazol-2-yl)benzamide] results in increased expression of PPM1J mRNA (PMID 27188386)
- [NOG protein co-treated with Panobinostat co-treated with dorsomorphin co-treated with 4-(5-benzo(1,3)dioxol-5-yl-4-pyridin-2-yl-1H-imidazol-2-yl)benzamide] results in increased expression of PPM1K mRNA (PMID 27188386)
- [NOG protein co-treated with Panobinostat co-treated with dorsomorphin co-treated with 4-(5-benzo(1,3)dioxol-5-yl-4-pyridin-2-yl-1H-imidazol-2-yl)benzamide] results in increased expression of PPP1R13L mRNA (PMID 27188386)
- [NOG protein co-treated with Panobinostat co-treated with dorsomorphin co-treated with 4-(5-benzo(1,3)dioxol-5-yl-4-pyridin-2-yl-1H-imidazol-2-yl)benzamide] results in increased expression of PPP1R1A mRNA (PMID 27188386)
- [NOG protein co-treated with Panobinostat co-treated with dorsomorphin co-treated with 4-(5-benzo(1,3)dioxol-5-yl-4-pyridin-2-yl-1H-imidazol-2-yl)benzamide] results in increased expression of PPP1R3B mRNA (PMID 27188386)
- [NOG protein co-treated with Panobinostat co-treated with dorsomorphin co-treated with 4-(5-benzo(1,3)dioxol-5-yl-4-pyridin-2-yl-1H-imidazol-2-yl)benzamide] results in increased expression of PPP1R3D mRNA (PMID 27188386)
- [NOG protein co-treated with Panobinostat co-treated with dorsomorphin co-treated with 4-(5-benzo(1,3)dioxol-5-yl-4-pyridin-2-yl-1H-imidazol-2-yl)benzamide] results in increased expression of PRAG1 mRNA (PMID 27188386)
- [NOG protein co-treated with Panobinostat co-treated with dorsomorphin co-treated with 4-(5-benzo(1,3)dioxol-5-yl-4-pyridin-2-yl-1H-imidazol-2-yl)benzamide] results in increased expression of PRDM14 mRNA (PMID 27188386)
- [NOG protein co-treated with Panobinostat co-treated with dorsomorphin co-treated with 4-(5-benzo(1,3)dioxol-5-yl-4-pyridin-2-yl-1H-imidazol-2-yl)benzamide] results in increased expression of PRDM1 mRNA (PMID 27188386)
- [NOG protein co-treated with Panobinostat co-treated with dorsomorphin co-treated with 4-(5-benzo(1,3)dioxol-5-yl-4-pyridin-2-yl-1H-imidazol-2-yl)benzamide] results in increased expression of PRELP mRNA (PMID 27188386)
- [NOG protein co-treated with Panobinostat co-treated with dorsomorphin co-treated with 4-(5-benzo(1,3)dioxol-5-yl-4-pyridin-2-yl-1H-imidazol-2-yl)benzamide] results in increased expression of PREX1 mRNA (PMID 27188386)
- [NOG protein co-treated with Panobinostat co-treated with dorsomorphin co-treated with 4-(5-benzo(1,3)dioxol-5-yl-4-pyridin-2-yl-1H-imidazol-2-yl)benzamide] results in increased expression of PRKACA mRNA (PMID 27188386)
- [NOG protein co-treated with Panobinostat co-treated with dorsomorphin co-treated with 4-(5-benzo(1,3)dioxol-5-yl-4-pyridin-2-yl-1H-imidazol-2-yl)benzamide] results in increased expression of PRKCA mRNA (PMID 27188386)
- [NOG protein co-treated with Panobinostat co-treated with dorsomorphin co-treated with 4-(5-benzo(1,3)dioxol-5-yl-4-pyridin-2-yl-1H-imidazol-2-yl)benzamide] results in increased expression of PRKCB mRNA (PMID 27188386)
- [NOG protein co-treated with Panobinostat co-treated with dorsomorphin co-treated with 4-(5-benzo(1,3)dioxol-5-yl-4-pyridin-2-yl-1H-imidazol-2-yl)benzamide] results in increased expression of PRKCH mRNA (PMID 27188386)
- [NOG protein co-treated with Panobinostat co-treated with dorsomorphin co-treated with 4-(5-benzo(1,3)dioxol-5-yl-4-pyridin-2-yl-1H-imidazol-2-yl)benzamide] results in increased expression of PRNP mRNA (PMID 27188386)
- [NOG protein co-treated with Panobinostat co-treated with dorsomorphin co-treated with 4-(5-benzo(1,3)dioxol-5-yl-4-pyridin-2-yl-1H-imidazol-2-yl)benzamide] results in increased expression of PRODH mRNA (PMID 27188386)
- [NOG protein co-treated with Panobinostat co-treated with dorsomorphin co-treated with 4-(5-benzo(1,3)dioxol-5-yl-4-pyridin-2-yl-1H-imidazol-2-yl)benzamide] results in increased expression of PRR15 mRNA (PMID 27188386)
- [NOG protein co-treated with Panobinostat co-treated with dorsomorphin co-treated with 4-(5-benzo(1,3)dioxol-5-yl-4-pyridin-2-yl-1H-imidazol-2-yl)benzamide] results in increased expression of PRR16 mRNA (PMID 27188386)
- [NOG protein co-treated with Panobinostat co-treated with dorsomorphin co-treated with 4-(5-benzo(1,3)dioxol-5-yl-4-pyridin-2-yl-1H-imidazol-2-yl)benzamide] results in increased expression of PRRG1 mRNA (PMID 27188386)
- [NOG protein co-treated with Panobinostat co-treated with dorsomorphin co-treated with 4-(5-benzo(1,3)dioxol-5-yl-4-pyridin-2-yl-1H-imidazol-2-yl)benzamide] results in increased expression of PRRX1 mRNA (PMID 27188386)
- [NOG protein co-treated with Panobinostat co-treated with dorsomorphin co-treated with 4-(5-benzo(1,3)dioxol-5-yl-4-pyridin-2-yl-1H-imidazol-2-yl)benzamide] results in increased expression of PRSS12 mRNA (PMID 27188386)
- [NOG protein co-treated with Panobinostat co-treated with dorsomorphin co-treated with 4-(5-benzo(1,3)dioxol-5-yl-4-pyridin-2-yl-1H-imidazol-2-yl)benzamide] results in increased expression of PRSS8 mRNA (PMID 27188386)
- [NOG protein co-treated with Panobinostat co-treated with dorsomorphin co-treated with 4-(5-benzo(1,3)dioxol-5-yl-4-pyridin-2-yl-1H-imidazol-2-yl)benzamide] results in increased expression of PTCHD1 mRNA (PMID 27188386)
- [NOG protein co-treated with Panobinostat co-treated with dorsomorphin co-treated with 4-(5-benzo(1,3)dioxol-5-yl-4-pyridin-2-yl-1H-imidazol-2-yl)benzamide] results in increased expression of PWWP2B mRNA (PMID 27188386)
- [NOG protein co-treated with Panobinostat co-treated with dorsomorphin co-treated with 4-(5-benzo(1,3)dioxol-5-yl-4-pyridin-2-yl-1H-imidazol-2-yl)benzamide] results in increased expression of PXDC1 mRNA (PMID 27188386)
- [NOG protein co-treated with Panobinostat co-treated with dorsomorphin co-treated with 4-(5-benzo(1,3)dioxol-5-yl-4-pyridin-2-yl-1H-imidazol-2-yl)benzamide] results in increased expression of PYCARD mRNA (PMID 27188386)
- [NOG protein co-treated with Panobinostat co-treated with dorsomorphin co-treated with 4-(5-benzo(1,3)dioxol-5-yl-4-pyridin-2-yl-1H-imidazol-2-yl)benzamide] results in increased expression of RAB11FIP4 mRNA (PMID 27188386)
- [NOG protein co-treated with Panobinostat co-treated with dorsomorphin co-treated with 4-(5-benzo(1,3)dioxol-5-yl-4-pyridin-2-yl-1H-imidazol-2-yl)benzamide] results in increased expression of RAB17 mRNA (PMID 27188386)
- [NOG protein co-treated with Panobinostat co-treated with dorsomorphin co-treated with 4-(5-benzo(1,3)dioxol-5-yl-4-pyridin-2-yl-1H-imidazol-2-yl)benzamide] results in increased expression of RAB20 mRNA (PMID 27188386)
- [NOG protein co-treated with Panobinostat co-treated with dorsomorphin co-treated with 4-(5-benzo(1,3)dioxol-5-yl-4-pyridin-2-yl-1H-imidazol-2-yl)benzamide] results in increased expression of RAB31 mRNA (PMID 27188386)
- [NOG protein co-treated with Panobinostat co-treated with dorsomorphin co-treated with 4-(5-benzo(1,3)dioxol-5-yl-4-pyridin-2-yl-1H-imidazol-2-yl)benzamide] results in increased expression of RAB3C mRNA (PMID 27188386)
- [NOG protein co-treated with Panobinostat co-treated with dorsomorphin co-treated with 4-(5-benzo(1,3)dioxol-5-yl-4-pyridin-2-yl-1H-imidazol-2-yl)benzamide] results in increased expression of RAB7B mRNA (PMID 27188386)
- [NOG protein co-treated with Panobinostat co-treated with dorsomorphin co-treated with 4-(5-benzo(1,3)dioxol-5-yl-4-pyridin-2-yl-1H-imidazol-2-yl)benzamide] results in increased expression of RABGAP1L mRNA (PMID 27188386)
- [NOG protein co-treated with Panobinostat co-treated with dorsomorphin co-treated with 4-(5-benzo(1,3)dioxol-5-yl-4-pyridin-2-yl-1H-imidazol-2-yl)benzamide] results in increased expression of RAC2 mRNA (PMID 27188386)
- [NOG protein co-treated with Panobinostat co-treated with dorsomorphin co-treated with 4-(5-benzo(1,3)dioxol-5-yl-4-pyridin-2-yl-1H-imidazol-2-yl)benzamide] results in increased expression of RARB mRNA (PMID 27188386)
- [NOG protein co-treated with Panobinostat co-treated with dorsomorphin co-treated with 4-(5-benzo(1,3)dioxol-5-yl-4-pyridin-2-yl-1H-imidazol-2-yl)benzamide] results in increased expression of RARRES2 mRNA (PMID 27188386)
- [NOG protein co-treated with Panobinostat co-treated with dorsomorphin co-treated with 4-(5-benzo(1,3)dioxol-5-yl-4-pyridin-2-yl-1H-imidazol-2-yl)benzamide] results in increased expression of RASEF mRNA (PMID 27188386)
- [NOG protein co-treated with Panobinostat co-treated with dorsomorphin co-treated with 4-(5-benzo(1,3)dioxol-5-yl-4-pyridin-2-yl-1H-imidazol-2-yl)benzamide] results in increased expression of RASGRP2 mRNA (PMID 27188386)
- [NOG protein co-treated with Panobinostat co-treated with dorsomorphin co-treated with 4-(5-benzo(1,3)dioxol-5-yl-4-pyridin-2-yl-1H-imidazol-2-yl)benzamide] results in increased expression of RASSF6 mRNA (PMID 27188386)
- [NOG protein co-treated with Panobinostat co-treated with dorsomorphin co-treated with 4-(5-benzo(1,3)dioxol-5-yl-4-pyridin-2-yl-1H-imidazol-2-yl)benzamide] results in increased expression of RBFOX1 mRNA (PMID 27188386)
- [NOG protein co-treated with Panobinostat co-treated with dorsomorphin co-treated with 4-(5-benzo(1,3)dioxol-5-yl-4-pyridin-2-yl-1H-imidazol-2-yl)benzamide] results in increased expression of RBM43 mRNA (PMID 27188386)
- [NOG protein co-treated with Panobinostat co-treated with dorsomorphin co-treated with 4-(5-benzo(1,3)dioxol-5-yl-4-pyridin-2-yl-1H-imidazol-2-yl)benzamide] results in increased expression of RBM47 mRNA (PMID 27188386)
- [NOG protein co-treated with Panobinostat co-treated with dorsomorphin co-treated with 4-(5-benzo(1,3)dioxol-5-yl-4-pyridin-2-yl-1H-imidazol-2-yl)benzamide] results in increased expression of RBMS3 mRNA (PMID 27188386)
- [NOG protein co-treated with Panobinostat co-treated with dorsomorphin co-treated with 4-(5-benzo(1,3)dioxol-5-yl-4-pyridin-2-yl-1H-imidazol-2-yl)benzamide] results in increased expression of RBP1 mRNA (PMID 27188386)
- [NOG protein co-treated with Panobinostat co-treated with dorsomorphin co-treated with 4-(5-benzo(1,3)dioxol-5-yl-4-pyridin-2-yl-1H-imidazol-2-yl)benzamide] results in increased expression of RBPMS2 mRNA (PMID 27188386)
- [NOG protein co-treated with Panobinostat co-treated with dorsomorphin co-treated with 4-(5-benzo(1,3)dioxol-5-yl-4-pyridin-2-yl-1H-imidazol-2-yl)benzamide] results in increased expression of RCAN1 mRNA (PMID 27188386)
- [NOG protein co-treated with Panobinostat co-treated with dorsomorphin co-treated with 4-(5-benzo(1,3)dioxol-5-yl-4-pyridin-2-yl-1H-imidazol-2-yl)benzamide] results in increased expression of RELN mRNA (PMID 27188386)
- [NOG protein co-treated with Panobinostat co-treated with dorsomorphin co-treated with 4-(5-benzo(1,3)dioxol-5-yl-4-pyridin-2-yl-1H-imidazol-2-yl)benzamide] results in increased expression of REST mRNA (PMID 27188386)
- [NOG protein co-treated with Panobinostat co-treated with dorsomorphin co-treated with 4-(5-benzo(1,3)dioxol-5-yl-4-pyridin-2-yl-1H-imidazol-2-yl)benzamide] results in increased expression of RFTN2 mRNA (PMID 27188386)
- [NOG protein co-treated with Panobinostat co-treated with dorsomorphin co-treated with 4-(5-benzo(1,3)dioxol-5-yl-4-pyridin-2-yl-1H-imidazol-2-yl)benzamide] results in increased expression of RFX4 mRNA (PMID 27188386)
- [NOG protein co-treated with Panobinostat co-treated with dorsomorphin co-treated with 4-(5-benzo(1,3)dioxol-5-yl-4-pyridin-2-yl-1H-imidazol-2-yl)benzamide] results in increased expression of RGS5 mRNA (PMID 27188386)
- [NOG protein co-treated with Panobinostat co-treated with dorsomorphin co-treated with 4-(5-benzo(1,3)dioxol-5-yl-4-pyridin-2-yl-1H-imidazol-2-yl)benzamide] results in increased expression of RHOB mRNA (PMID 27188386)
- [NOG protein co-treated with Panobinostat co-treated with dorsomorphin co-treated with 4-(5-benzo(1,3)dioxol-5-yl-4-pyridin-2-yl-1H-imidazol-2-yl)benzamide] results in increased expression of RHOBTB3 mRNA (PMID 27188386)
- [NOG protein co-treated with Panobinostat co-treated with dorsomorphin co-treated with 4-(5-benzo(1,3)dioxol-5-yl-4-pyridin-2-yl-1H-imidazol-2-yl)benzamide] results in increased expression of RIMS1 mRNA (PMID 27188386)
- [NOG protein co-treated with Panobinostat co-treated with dorsomorphin co-treated with 4-(5-benzo(1,3)dioxol-5-yl-4-pyridin-2-yl-1H-imidazol-2-yl)benzamide] results in increased expression of RIPK4 mRNA (PMID 27188386)
- [NOG protein co-treated with Panobinostat co-treated with dorsomorphin co-treated with 4-(5-benzo(1,3)dioxol-5-yl-4-pyridin-2-yl-1H-imidazol-2-yl)benzamide] results in increased expression of RND3 mRNA (PMID 27188386)
- [NOG protein co-treated with Panobinostat co-treated with dorsomorphin co-treated with 4-(5-benzo(1,3)dioxol-5-yl-4-pyridin-2-yl-1H-imidazol-2-yl)benzamide] results in increased expression of RNF144B mRNA (PMID 27188386)
- [NOG protein co-treated with Panobinostat co-treated with dorsomorphin co-treated with 4-(5-benzo(1,3)dioxol-5-yl-4-pyridin-2-yl-1H-imidazol-2-yl)benzamide] results in increased expression of RNF150 mRNA (PMID 27188386)
- [NOG protein co-treated with Panobinostat co-treated with dorsomorphin co-treated with 4-(5-benzo(1,3)dioxol-5-yl-4-pyridin-2-yl-1H-imidazol-2-yl)benzamide] results in increased expression of RNF217 mRNA (PMID 27188386)
- [NOG protein co-treated with Panobinostat co-treated with dorsomorphin co-treated with 4-(5-benzo(1,3)dioxol-5-yl-4-pyridin-2-yl-1H-imidazol-2-yl)benzamide] results in increased expression of RNF43 mRNA (PMID 27188386)
- [NOG protein co-treated with Panobinostat co-treated with dorsomorphin co-treated with 4-(5-benzo(1,3)dioxol-5-yl-4-pyridin-2-yl-1H-imidazol-2-yl)benzamide] results in increased expression of ROR1 mRNA (PMID 27188386)
- [NOG protein co-treated with Panobinostat co-treated with dorsomorphin co-treated with 4-(5-benzo(1,3)dioxol-5-yl-4-pyridin-2-yl-1H-imidazol-2-yl)benzamide] results in increased expression of RPP25 mRNA (PMID 27188386)
- [NOG protein co-treated with Panobinostat co-treated with dorsomorphin co-treated with 4-(5-benzo(1,3)dioxol-5-yl-4-pyridin-2-yl-1H-imidazol-2-yl)benzamide] results in increased expression of RPRML mRNA (PMID 27188386)
- [NOG protein co-treated with Panobinostat co-treated with dorsomorphin co-treated with 4-(5-benzo(1,3)dioxol-5-yl-4-pyridin-2-yl-1H-imidazol-2-yl)benzamide] results in increased expression of RPRM mRNA (PMID 27188386)
- [NOG protein co-treated with Panobinostat co-treated with dorsomorphin co-treated with 4-(5-benzo(1,3)dioxol-5-yl-4-pyridin-2-yl-1H-imidazol-2-yl)benzamide] results in increased expression of RREB1 mRNA (PMID 27188386)
- [NOG protein co-treated with Panobinostat co-treated with dorsomorphin co-treated with 4-(5-benzo(1,3)dioxol-5-yl-4-pyridin-2-yl-1H-imidazol-2-yl)benzamide] results in increased expression of RSPO3 mRNA (PMID 27188386)
- [NOG protein co-treated with Panobinostat co-treated with dorsomorphin co-treated with 4-(5-benzo(1,3)dioxol-5-yl-4-pyridin-2-yl-1H-imidazol-2-yl)benzamide] results in increased expression of RTP1 mRNA (PMID 27188386)
- [NOG protein co-treated with Panobinostat co-treated with dorsomorphin co-treated with 4-(5-benzo(1,3)dioxol-5-yl-4-pyridin-2-yl-1H-imidazol-2-yl)benzamide] results in increased expression of RUNX1T1 mRNA (PMID 27188386)
- [NOG protein co-treated with Panobinostat co-treated with dorsomorphin co-treated with 4-(5-benzo(1,3)dioxol-5-yl-4-pyridin-2-yl-1H-imidazol-2-yl)benzamide] results in increased expression of RUNX2 mRNA (PMID 27188386)
- [NOG protein co-treated with Panobinostat co-treated with dorsomorphin co-treated with 4-(5-benzo(1,3)dioxol-5-yl-4-pyridin-2-yl-1H-imidazol-2-yl)benzamide] results in increased expression of RUNX3 mRNA (PMID 27188386)
- [NOG protein co-treated with Panobinostat co-treated with dorsomorphin co-treated with 4-(5-benzo(1,3)dioxol-5-yl-4-pyridin-2-yl-1H-imidazol-2-yl)benzamide] results in increased expression of S100A10 mRNA (PMID 27188386)
- [NOG protein co-treated with Panobinostat co-treated with dorsomorphin co-treated with 4-(5-benzo(1,3)dioxol-5-yl-4-pyridin-2-yl-1H-imidazol-2-yl)benzamide] results in increased expression of S100A11 mRNA (PMID 27188386)
- [NOG protein co-treated with Panobinostat co-treated with dorsomorphin co-treated with 4-(5-benzo(1,3)dioxol-5-yl-4-pyridin-2-yl-1H-imidazol-2-yl)benzamide] results in increased expression of S100A4 mRNA (PMID 27188386)
- [NOG protein co-treated with Panobinostat co-treated with dorsomorphin co-treated with 4-(5-benzo(1,3)dioxol-5-yl-4-pyridin-2-yl-1H-imidazol-2-yl)benzamide] results in increased expression of S100A6 mRNA (PMID 27188386)
- [NOG protein co-treated with Panobinostat co-treated with dorsomorphin co-treated with 4-(5-benzo(1,3)dioxol-5-yl-4-pyridin-2-yl-1H-imidazol-2-yl)benzamide] results in increased expression of S100B mRNA (PMID 27188386)
- [NOG protein co-treated with Panobinostat co-treated with dorsomorphin co-treated with 4-(5-benzo(1,3)dioxol-5-yl-4-pyridin-2-yl-1H-imidazol-2-yl)benzamide] results in increased expression of S1PR5 mRNA (PMID 27188386)
- [NOG protein co-treated with Panobinostat co-treated with dorsomorphin co-treated with 4-(5-benzo(1,3)dioxol-5-yl-4-pyridin-2-yl-1H-imidazol-2-yl)benzamide] results in increased expression of SAT1 mRNA (PMID 27188386)
- [NOG protein co-treated with Panobinostat co-treated with dorsomorphin co-treated with 4-(5-benzo(1,3)dioxol-5-yl-4-pyridin-2-yl-1H-imidazol-2-yl)benzamide] results in increased expression of SCG3 mRNA (PMID 27188386)
- [NOG protein co-treated with Panobinostat co-treated with dorsomorphin co-treated with 4-(5-benzo(1,3)dioxol-5-yl-4-pyridin-2-yl-1H-imidazol-2-yl)benzamide] results in increased expression of SCGB3A2 mRNA (PMID 27188386)
- [NOG protein co-treated with Panobinostat co-treated with dorsomorphin co-treated with 4-(5-benzo(1,3)dioxol-5-yl-4-pyridin-2-yl-1H-imidazol-2-yl)benzamide] results in increased expression of SCGN mRNA (PMID 27188386)
- [NOG protein co-treated with Panobinostat co-treated with dorsomorphin co-treated with 4-(5-benzo(1,3)dioxol-5-yl-4-pyridin-2-yl-1H-imidazol-2-yl)benzamide] results in increased expression of SCML1 mRNA (PMID 27188386)
- [NOG protein co-treated with Panobinostat co-treated with dorsomorphin co-treated with 4-(5-benzo(1,3)dioxol-5-yl-4-pyridin-2-yl-1H-imidazol-2-yl)benzamide] results in increased expression of SCN4B mRNA (PMID 27188386)
